CD99L2: pathway-derived functional interactions
Reactome functional interaction network. Organism: Homo sapiens.

CD99L2 is functionally linked, without direction, to [same complex, shared input] CD99.